RACK1
Type: protein
Organism: Homo sapiens
Identifier: P63244
Protein name: Small ribosomal subunit protein RACK1

Targets:
- RACK1 up-regulates the activity of Elongin E3-Cul-5 (complex) by binding. PMID 19785988
- RACK1 up-regulates the activity of LARP4B by binding. PMID 20573744
- RACK1 up-regulates the activity of PKC (protein family) by binding. PMID 25280016
- RACK1 up-regulates the activity of PPP2CA by binding. PMID 24726876
- RACK1 up-regulates PTK7 by binding. PMID 21350015
- RACK1 destabilizes CLEC1B by binding. PMID 19785988
- RACK1 down-regulates the activity of TRPM6 by binding. PMID 18258429